Pathway figure: Progress of medicinal plants and their active metabolites in ischemia-reperfusion injury of stroke: a novel therapeutic strategy based on regulation of crosstalk between mitophagy and ferroptosis
Paper: Progress of medicinal plants and their active metabolites in ischemia-reperfusion injury of stroke: a novel therapeutic strategy based on regulation of crosstalk between mitophagy and ferroptosis. Guozhen Zhang, et al. Front Pharmacol. 2024;15:1374445. PMC11033413, F2
Text mining of the figure suggests these Homo sapiens genes: HMGCR, NF2, GLS, KLHL27, HILPDA, GPX4

Caption: Network crosstalk of molecular mechanisms during ferroptosis development. (1) GPX protein regulates ferroptosis by clearing lipid peroxide products on the membrane. (2) FSPA gene regulates ferroptosis by acting on reducing and oxidizing substrates. (3) E-cadherin/NF2/Hippo/YAP signaling pathway regulates ferroptosis by mediating the activity of ferroptosis regulatory factors. (4) AMPK signaling pathway regulates ferroptosis by initiating an energy stress protective program. (5) HIF-2 α/The HILPDA signaling pathway regulates ferroptosis by affecting phospholipid peroxidation.
